Reaction: L-lysine (MNXM1364268) [side 1] + L-methionine (MNXM738804) [side 2] = L-lysine (MNXM1364268) [side 2] + L-methionine (MNXM738804) [side 1]
Mass and charge balanced. Transport between compartments.

The same reaction in each source database:
- BiGG: L-Lysine [cytosol] + L-Methionine [extracellular] = L-Methionine [cytosol] + L-Lysine [extracellular]
- VMH: L-lysine [extracellular] + L-methionine [cytosol] => L-lysine [cytosol] + L-methionine [extracellular]

Names: Amino Acid-Polyamine-Organocation (APC)
EC numbers: 2.A.3.8.15
Source identifiers: BiGG r1996, VMH r1996
MetaNetX MNXR105907
